PGM1, phosphoglucomutase PGM1 (Saccharomyces cerevisiae S288c)

Lipid-related gene in the LIPID MAPS Proteome Database (LMP006935). Gene ID 853732. UniProt P33401.

Synonyms: -
EC Number: 5.4.2.2 ; Glucose phosphomutase 1;
KEGG pathways: Amino sugar and nucleotide sugar metabolism; Biosynthesis of secondary metabolites; Galactose metabolism; Glycolysis / Gluconeogenesis; Metabolic pathways; Nucleotide sugar biosynthesis, glucose => UDP-glucose; Pentose phosphate pathway; Purine metabolism; Starch and sucrose metabolism
BioCyc pathways: UDP-glucose biosynthesis; dolichyl glucosyl phosphate biosynthesis; glycogen degradation
Reactome pathways: Disease; Galactose catabolism; Glucose metabolism; Glycogen breakdown (glycogenolysis); Glycogen storage diseases; Glycogen synthesis; Metabolism; Metabolism of carbohydrates; Myoclonic epilepsy of Lafora
GO function: magnesium ion binding (IEA); phosphoglucomutase activity (IGI)
GO process: UDP-glucose metabolic process (IGI); galactose catabolic process (IGI); glucose 1-phosphate metabolic process (IGI); glucose 6-phosphate metabolic process (ISS); glucose metabolic process (IEA); glycogen biosynthetic process (IGI); trehalose biosynthetic process (IGI)
GO component: cytoplasm (IDA)
Domains: A-D-PHexomutase_C; A-D-PHexomutase_CS; A-D-PHexomutase_a/b/a-I; A-D-PHexomutase_a/b/a-I/II/III; A-D-PHexomutase_a/b/a-II; A-D-PHexomutase_a/b/a-III; Alpha-D-phosphohexomutase_SF